Abscisate biosynthesis
Solanum lycopersicum pathway, WikiPathways WP2626
Classified as: abscisic acid biosynthetic pathway

Accumulation of ABA (abscisate) during seed development has been associated with maturation of the seed, development of desiccation tolerance and suppression of vivipary. Rapid increases of ABA has also been linked to water stress-induced closure of stomata. This pathway has been manually created based on Lycocyc content.

Steps of the pathway:
- violaxanthin -> Trans-neoxanthin (catalysed by 5.3.99.9)
- Trans-neoxanthin -> 9'-cis-neoxanthin
- 9'-cis-neoxanthin -> xanthoxin (catalysed by 1.13.11.51)
- xanthoxin -> abscisic aldehyde (catalysed by 1.1.1.288)
- abscisic aldehyde -> (+)-abscisate (catalysed by 1.2.3.14)

Small molecules: violaxanthin, abscisic aldehyde, xanthoxin, (+)-abscisate, 9'-cis-neoxanthin, Trans-neoxanthin

Literature for components:
- 1.13.11.51: PMID 10929129
- 1.2.3.14: PMID 10364409
- 1.1.1.288: PMID 12172025
- 5.3.99.9: PMID 11029576
References:
- Sagi M et al. (1999) Aldehyde oxidase and xanthine dehydrogenase in a flacca tomato mutant with deficient abscisic acid and wilty phenotype Plant Physiol. PMID 10364409
- González-Guzmán M et al. (2002) The short-chain alcohol dehydrogenase ABA2 catalyzes the conversion of xanthoxin to abscisic aldehyde. Plant Cell. PMID 12172025
- Bouvier F et al. (2000) Identification of neoxanthin synthase as a carotenoid cyclase paralog. Eur J Biochem. PMID 11029576
- Thompson AJ et al. (2000) Ectopic expression of a tomato 9-cis-epoxycarotenoid dioxygenase gene causes over-production of abscisic acid. Plant J. PMID 10929129